EC 1.21.3.11: precondylocarpine acetate synthase

Reaction catalysed:
- O-acetyl-15alpha-stemmadenine + O2 = precondylocarpine acetate + H2O2
Comments:
- The enzyme, characterized from the plant Catharanthus roseus (Madagascar periwinkle), participates in a pathway that leads to the production of a number of monoterpene alkaloids, as well as the bisindole alkaloids vinblastine and vincristine, which are used as anticancer drugs.
- The enzyme is similar to berberine bridge enzymes such as EC 1.21.3.3 and requires an FAD cofactor.
Class: Oxidoreductases (EC 1.-.-.-) > Catalyzing the reaction X-H + Y-H = 'X-Y' (EC 1.21.-.-) > With oxygen as acceptor (EC 1.21.3.-)
Rhea reactions: O-acetyl-15alpha-stemmadenine + O2 = precondylocarpine acetate + H2O2 (RHEA:58572)
Cofactors recorded on its proteins: FAD (4)
Pathways recorded on its proteins:
- Alkaloid biosynthesis (4)

Swiss-Prot proteins (4 in 2 organisms):
- Catharanthus roseus (Madagascar periwinkle) (Vinca rosea): ASO (A0A2S1XB67)
- Tabernanthe iboga (Iboga): PAS1 (A0A5B8X6A1), PAS2 (A0A5B8X7E6), PAS3 (A0A5B8XB28)
